SynGO synapse annotation of Snx16
Organism: Drosophila melanogaster
Type: Gene Ontology causal activity model
Rationale: Fig3 A-B: Both SNX16 and SNX16-GFP localized to several bright puncta in each synaptic bouton, which overlapped well with the early endosomal markers Rab5 and Rab4. Fig3F: Immunoelectron microscopy with anti-GFP antibodies detected both SNX16-GFP and SNX16-GFP on early endosome and multivesicular like structures in the NMJ. Fig S2: GFP and Snx16 in UAS-Snx16-GFP lines showed colocalisation indicating that the GFP antibody used for the localisation experiment are representative of snx16.. Experimental description: UAS-Snx16 and UAS-Snx16-GFP lines were constructed in pUAST (Brand and Perrimon, 1993) carrying the Snx16 cDNA (clone SD19533; Berkeley Drosophila Genome Project).

Annotated activities:
1. activity of Snx16 [PMID 21464232]
   occurs in: presynaptic endosome (part of neuromuscular junction) [PMID 21464232]

Gene products: Snx16